Slc14a2 (MGI:MGI:1351653)
Organism: Mus musculus
Type: Gene Ontology causal activity model

Annotated activities:
- Slc14a2 has cell adhesion molecule binding [sequence orthology: PMID 23620790]
- Slc14a2 has urea transmembrane transporter activity [direct assay: PMID 11029290]
Other statements:
- Slc14a2 (located in membrane) [sequence similarity: PMID 11029290]